MNXR135323: 1-O-trans-Cinnamoyl-beta-D-glucopyranose:alcohol

Reaction: D-glucose (MNXM1364061) + Alkyl cinnamate (MNXM735269) = 1-O-(trans-cinnamoyl)-beta-D-glucose (MNXM1616) + ROH (MNXM162349)
Not balanced or not checked.
Compounds:
- D-glucose (MNXM1364061; chebi:4167), C6H12O6, charge 0, SMILES OC[C@H]1OC(O)[C@H](O)[C@@H](O)[C@@H]1O
- Alkyl cinnamate (MNXM735269; keggC:C06357), C9H7O2*, charge 0, SMILES [*]OC(=O)/C=C/C1=CC=CC=C1
- 1-O-(trans-cinnamoyl)-beta-D-glucose (MNXM1616; chebi:16279), C15H18O7, charge 0, SMILES O=C(/C=C/C1=CC=CC=C1)O[C@@H]1O[C@H](CO)[C@@H](O)[C@H](O)[C@H]1O
- ROH (MNXM162349; keggC:C01335), H4O*, charge 0, SMILES [H]O[*]([H])([H])[H]
EC numbers: 2.3.1.152 (alcohol O-cinnamoyltransferase)

The same reaction in each source database:
- ModelSEED rxn06685 (1-O-trans-Cinnamoyl-beta-D-glucopyranose:alcohol; O-cinnamoyltransferase): trans-Cinnamoyl beta-D-glucoside + ROH = D-Glucose + Alkyl cinnamate
